MNXR205580: reaction in the MetaNetX namespace

Reaction: NADH + diphosphate + propanoyl-CoA + 11'-Carboxy-gamma-chromanol + AMP + H2O2 = 13'-Carboxy-gamma-tocopherol + ATP + CoA + O2 + NAD(+)
Not balanced or not checked.
Compounds:
- NADH (MNXM10; chebi:57945), C21H27N7O14P2, charge -2, SMILES NC(=O)C1=CN([C@@H]2O[C@H](COP(=O)([O-])OP(=O)([O-])OC[C@H]3O[C@@H](N4C=NC5=C4N=CN=C5N)[C@H](O)[C@@H]3O)[C@@H](O)[C@H]2O)C=CC1
- diphosphate (MNXM11; chebi:33019), HO7P2, charge -3, SMILES [H]OP(=O)([O-])OP(=O)([O-])[O-]
- propanoyl-CoA (MNXM1364266; chebi:57392), C24H36N7O17P3S, charge -4, SMILES CCC(=O)SCCNC(=O)CCNC(=O)[C@H](O)C(C)(C)COP(=O)([O-])OP(=O)([O-])OC[C@H]1O[C@@H](N2C=NC3=C2N=CN=C3N)[C@H](O)[C@@H]1OP(=O)([O-])[O-]
- 11'-Carboxy-gamma-chromanol (MNXM33076; chebi:179141), C25H40O4, charge 0, SMILES CC1=C(C)C2=C(C=C1O)CC[C@@](C)(CCC[C@@H](C)CCC[C@@H](C)CCC(=O)O)O2
- AMP (MNXM728294; chebi:456215), C10H12N5O7P, charge -2, SMILES NC1=NC=NC2=C1N=CN2[C@@H]1O[C@H](COP(=O)([O-])[O-])[C@@H](O)[C@H]1O
- H2O2 (MNXM732620; chebi:16240), H2O2, charge 0, SMILES [H]OO[H]
- 13'-Carboxy-gamma-tocopherol (MNXM33315; chebi:168306), C28H46O4, charge 0, SMILES CC1=C(C)C2=C(C=C1O)CC[C@@](C)(CCC[C@@H](C)CCC[C@@H](C)CCCC(C)C(=O)O)O2
- ATP (MNXM3; chebi:30616), C10H12N5O13P3, charge -4, SMILES NC1=NC=NC2=C1N=CN2[C@@H]1O[C@H](COP(=O)([O-])OP(=O)([O-])OP(=O)([O-])[O-])[C@@H](O)[C@H]1O
- CoA (MNXM727276; chebi:57287), C21H32N7O16P3S, charge -4, SMILES CC(C)(COP(=O)([O-])OP(=O)([O-])OC[C@H]1O[C@@H](N2C=NC3=C2N=CN=C3N)[C@H](O)[C@@H]1OP(=O)([O-])[O-])[C@@H](O)C(=O)NCCC(=O)NCCS
- O2 (MNXM735438; chebi:15379), O2, charge 0, SMILES O=O
- NAD(+) (MNXM8; chebi:57540), C21H26N7O14P2, charge -1, SMILES NC(=O)C1=CC=C[N+]([C@@H]2O[C@H](COP(=O)([O-])OP(=O)([O-])OC[C@H]3O[C@@H](N4C=NC5=C4N=CN=C5N)[C@H](O)[C@@H]3O)[C@@H](O)[C@H]2O)=C1

The same reaction in each source database:
- VMH HMR_6470: Water + O2 + h + Nicotinamide adenine dinucleotide + Coenzyme A + ATP + 13-carboxy-gama-tocopherol => Nicotinamide adenine dinucleotide - reduced + Propanoyl-CoA + AMP + Diphosphate + Hydrogen peroxide + 11-Carboxy-gamma-chromanol + hydroxide ion
